# Signaling by Galanin
Organism: Homo sapiens
Source: CellPhoneDB v5

Ligand -> receptor pairs (+ joins subunits):
- GAL -> GALR1 (made or released through GALR1+GPR151) (ligand-receptor)
- GAL -> GALR2 (made or released through GALR2+GPR151) (ligand-receptor)
- GAL -> GALR3 (made or released through GALR3+GPR151) (ligand-receptor)
- GAL -> GALR2 (ligand-receptor)
- GAL -> GALR3 (ligand-receptor)
- GAL -> GALR1 (ligand-receptor)
- GALP -> GALR1 (made or released through GALR1+GPR151) (ligand-receptor)
- GALP -> GALR2 (made or released through GALR2+GPR151) (ligand-receptor)
- GALP -> GALR3 (made or released through GALR3+GPR151) (ligand-receptor)
- GALP -> GALR2 (ligand-receptor)
- GALP -> GALR3 (ligand-receptor)
- GALP -> GALR1 (ligand-receptor)

Ligand-side genes: GAL (Galanin peptides); GALP (Galanin-like peptide)
Receptor genes: GALR1 (Galanin receptor type 1); GALR2 (Galanin receptor type 2); GALR3 (Galanin receptor type 3); GPR151 (G protein-coupled receptor 151)